Coenzyme F420 (cpd00649) in ModelSEED biochemistry

formula C29H32N5O18P, charge -4, mass 769.0; SMILES C[C@H](OP(=O)([O-])OC[C@@H](O)[C@@H](O)[C@@H](O)Cn1c2nc(=O)[nH]c(=O)c-2cc2ccc(O)cc21)C(=O)N[C@@H](CCC(=O)N[C@@H](CCC(=O)[O-])C(=O)[O-])C(=O)[O-]; InChIKey GEHSZWRGPHDXJO-NALJQGANSA-J

Synonyms: Oxidized coenzyme F420

KEGG C00876; BiGG f420_2

Formed in:
- Reduced coenzyme F420 + 5,10-Methylenetetrahydromethanopterin <=> Coenzyme F420 + 5-Methyl-H4MPT (rxn03085, EC 1.5.98.2, 1.5.99.11)
- Reduced coenzyme F420 => Coenzyme F420 + H2 (rxn06299, EC 1.12.98.1)
- L-Glutamate + GTP + Coenzyme F420-1 <=> Phosphate + GDP + H+ + Coenzyme F420 (rxn16237, EC 6.3.2.34)
- NADP + Reduced coenzyme F420 <=> NADPH + H+ + Coenzyme F420 (rxn16596, EC 1.5.1.40)
- O2 + 2 Reduced coenzyme F420 => 2 H2O + 2 Coenzyme F420 (rxn40354, EC 1.5.3.22)
- Reduced coenzyme F420 + 2 Oxidizedferredoxin <=> 2 H+ + Coenzyme F420 + 2 Reducedferredoxin (rxn40355, EC 1.5.7.2)
Consumed in:
- H+ + Coenzyme F420 + 5,10-Methylenetetrahydromethanopterin <=> Reduced coenzyme F420 + 5,10-Methenyltetrahydromethanopterin (rxn03079, EC 1.12.98.2, 1.5.98.1)
- ATP + L-Glutamate + Coenzyme F420 <=> ADP + Phosphate + H+ + Coenzyme F420-3 (rxn16238, EC 6.3.2.32)
- D-glucose-6-phosphate + Coenzyme F420 <=> Reduced coenzyme F420 + 6-phospho-D-glucono-1-5-lactone (rxn16392, EC 1.1.98.2)
- Coenzyme F420 + alpha-D-Glucose 6-phosphate <=> Reduced coenzyme F420 + 6-phospho-D-glucono-1-5-lactone (rxn16393, EC 1.1.98.2)
- Coenzyme F420 + beta-D-Glucose 6-phosphate <=> Reduced coenzyme F420 + 6-phospho-D-glucono-1-5-lactone (rxn16394, EC 1.1.98.2)
- Coenzyme F420 + p-Hydroquinone <=> Reduced coenzyme F420 + C15602 (rxn40330, EC 1.1.98.4)
- Coenzyme F420 + Secondary alcohol <=> Reduced coenzyme F420 + Ketone (rxn40332, EC 1.1.98.5)